Organism: Bos taurus
Source: PhosphoSitePlus regulatory sites

Modified sites with a known effect (2):
- Y498 phosphorylation: LKLQPQVySPGDYIC | domain cNMP_binding | function: activity, inhibited; protein conformation | note: Phosphorylation promotes channel opening.; inhibits channel activity | PMID 10366613; 23032687
- Y503 phosphorylation: QVYSPGDyICKKGDI | domain cNMP_binding | function: activity, inhibited | note: inhibits channel activity | PMID 23032687

Protein: CNGA1 (cyclic nucleotide gated channel subunit alpha 1)
Protein type: Channel, cation; Membrane protein, integral; Membrane protein, multi-pass
UniProt: Q00194
